Pathway figure: Modulation of IGF-1R expression levels is sufficient to restore the AKT/CREB and ERK/Elk-1 intracellular signaling pathway activation profile, resulting in SMN expression increase in SMA mice
Paper: IGF-1R Reduction Triggers Neuroprotective Signaling Pathways in Spinal Muscular Atrophy Mice. Olivier Biondi, et al. J Neurosci. 2015 Aug 26;35(34):12063-12079. PMC6705454, F8
Automatic matches of the figure's words to Homo sapiens gene names (unchecked): IGF1R, IGF1, ELK1, SMN2

Caption: The modulation of IGF-1R expression levels is sufficient to restore the AKT/CREB and ERK/Elk-1 intracellular signaling pathway activation profile, resulting in SMN expression increase in SMA mice. A–C, Proposed mechanisms involved in the increase of SMN expression induced by the genetic reduction of IGF-1R expression in severe SMA-like mice. Modulation of the activation profile of ERK/Elk-1 and AKT/CREB signaling pathways in control (A) compared with Igf-1r+/+ (B) and Igf-1r+/− SMA (C) mice at 12 d of age. Large characters indicate activated molecules.
